Pathway figure: Pathogenic mechanisms of hyperglycemia through the production of AGEs
Paper: Contribution of Impaired Insulin Signaling to the Pathogenesis of Diabetic Cardiomyopathy. Mònica Zamora, et al. Int J Mol Sci. 2019 Jun;20(11):2833. PMC6600234, F2

Caption: Pathogenic mechanisms of hyperglycemia through the production of AGEs. Hyperglycemia and inhibition of glycolysis favor the accumulation of glucose and the production of AGEs in cardiomyocytes. Activation of AGE–specific receptors (RAGE) signaling pathway increases collagen production and turns on intracellular inflammatory pathways, both of which enhance fibrosis.
